Gene cluster studied by experiment.
Organism: Escherichia coli
Genome: AB811619, 1-19971
Loci: BAQ00920.1-BAQ00938.1
Evidence: NMR, sugar utilization assay
PMID: 26342864

Genes in order:

wcaM, 1-906 (+)
gne, 1064-2059 (+)
galF, 2302-3195 (+)
wzx, 3513-4826 (+)
wzx, 4839-5585 (+)
wzx, 5582-6103 (+)
wzx, 6082-7170 (+)
wzy, 7157-8368 (+): CAZyme, GT4
wzy, 8365-9414 (+)
gmd, 9411-10529 (+)
fcl, 10533-11498 (+)
gmm, 11501-11956 (+): signal transduction protein, NUDIX
manC, 11953-13371 (+): CAZyme, GT2 + GT2_Glycos_transf_2
manC, 13425-14183 (+)
manB, 14208-15578 (+)
gnd, 15742-17148 (+)
ugd, 17396-18562 (+)
wzz, 18652-19689 (+)
hisI, 19786-19971 (-)

This is O-antigen biosynthesis locus of Escherichia coli (PUL0202).